TGFBR3 regulates TGF-beta signaling

Organism: Homo sapiens
Source: Reactome R-HSA-9839389

This subpathway describes the activation of TGFBR3 by TGF ligands and the subsequent regulation of TGF signaling by TGFBR3 (López‑Casillas et al.,1991,López‑Casillas et al.,1994, Blobe et al.,2001)
Evidence (PubMed): 11323414, 8391934, 8106553

Part of: Signaling by TGFBR3

Steps, following the curated links (steps without a link are placed after those that make their inputs):

Step 1. TGFBR3(1-783) binds to TGFB1,TGFB2
Inputs: TGFB1,TGFB2 + TGFBR3(21-851)
Outputs: TGFBR3(1-783):TGFB1,TGFB2
Location: extracellular region
Soluble fragments of TGFBR3(1-783) genearted by MMPs maintain their TGFB1/TGFB2 binding ability. It binds with TGFB1/TGBF2 and sequester TGFB ligands (TGFB1/TGBF2) away from TGFBR2 receptor leading to suppression of TGFbeta signaling (Lopez-Casillas et al., 1994).
Where:
  TGFB1,TGFB2 = any of TGFB1, TGFB2
  TGFBR3(1-783):TGFB1,TGFB2 = complex of TGFB1,TGFB2, TGFBR3(21-851)
Evidence (PubMed): 8106553
Follows, from another pathway: TGFBR3_mem cleavage by MMPs (in TGFBR3 PTM regulation)

Step 2. TGFB1,TGFB2 bind TGFBR3
Inputs: TGFB1,TGFB2 [extracellular region] + TGFBR3_mem [plasma membrane]
Outputs: TGFB1,TGFB2:TGFBR3 [plasma membrane]
Negative regulators: TGFBR3(1-783):TGFB1,TGFB2 [extracellular region]
Deletion mutagenesis analysis has identified two regions in the betaglycan ectodomain of TGFBR3 that are capable of binding TGF‑β: the endoglin‑related region at the amino‑terminal region the the uromodulin‑related region at the carboxyl‑terminal region ,. Binding competition experiments indicate that TGFBR3 (uromoduline‑related region) binds inhibin and TGF‑β with the following relative affinities: TGF‑β2 > inhibin A > TGF‑β1. Current data (Esparza-Lopez et al., 2001) suggest that the betaglycan ectodomain contains two independent ligand binding domains that can perform specialized functions as co‑receptors of distinct members of the TGF‑β superfamily.
Where:
  TGFB1,TGFB2:TGFBR3 = complex of TGFB1,TGFB2, TGFBR3_mem
Evidence (PubMed): 11278442
Follows, from another pathway: TGFBR3 translocation to plasma membrane (in TGFBR3 PTM regulation)
Next: step 7, step 3

Step 3. TGFBR3 complex binds to TGFBR2
Inputs: TGFB1,TGFB2:TGFBR3 + TGFBR2
Outputs: TGFB1,TGFB2:TGFBR3:TGFBR2
Location: plasma membrane
TGFB1,TGFB2 binds to TGFBR3 and facilitates the TGFB1/2 binding to TGFBR2. This further amplifies the signaling induced by TGFbeta/TGFBR2 by facilitating the binding of ligands and amplifies TGFb signaling pathway (F López-Casillas et al., 1993, Blobe et al., 2001).
Where:
  TGFB1,TGFB2:TGFBR3:TGFBR2 = complex of TGFB1,TGFB2:TGFBR3, TGFBR2
Evidence (PubMed): 11323414, 8391934
Next: step 4

Step 4. TGFBR3 phosphorylation by TGFBR2 complex
Inputs: TGFB1,TGFB2:TGFBR3:TGFBR2 [plasma membrane] + ATP [cytosol]
Outputs: ADP [cytosol] + TGFB1,TGFB2:pTGFBR3:TGFBR2 [plasma membrane]
Enzyme or catalyst: TGFBR2 dimer:TGFB1 dimer:TGFBR1 dimer [plasma membrane], protein serine/threonine kinase activity (active unit: TGFBR2) (EC 2.7.11.-)
The binding of b‑arrestin 2 ARBB2 to type III TGF‑β receptor (TGFBR3) is triggered by phosphorylation of TGFBR3 on its cytoplasmic domain (likely at threonine 841). However, such phosphorylation is mediated by the kinase activity of type II TGF‑β receptor (TGFBR2) itself, rather than by a G protein–coupled receptor kinases (GRKs). (Chen et al.,2003)
Where:
  TGFB1,TGFB2:pTGFBR3:TGFBR2 = complex of pT841_TGFBR3, TGFB1,TGFB2, TGFBR2
  TGFBR2 dimer:TGFB1 dimer:TGFBR1 dimer = complex of TGFBR1 homodimer, TGFBR2 homodimer, Dimeric TGFB1
  TGFBR1 homodimer = complex of 2 TGFBR1
  TGFBR2 homodimer = complex of 2 TGFBR2
  Dimeric TGFB1 = complex of 2 TGFB1
Evidence (PubMed): 12958365
Next: step 5

Step 5. TGFBR3 binding to ARRB1/2
Inputs: ARRB [cytosol] + TGFB1,TGFB2:pTGFBR3:TGFBR2 [plasma membrane]
Outputs: pTGFBR3-complex:ARRB [plasma membrane]
The binding of b-arrestin 2 (ARBB2) to TGFBR3 is triggered yb phosphorylation of the TBFBR3 at its cytoplasmic domain (likely at threonine 841) which is mediated by TGFBR2 receptors activated by TGFB1/2. (Chen et al.,2003)
Where:
  ARRB = any of ARRB1, ARRB2
  pTGFBR3-complex:ARRB = complex of ARRB, TGFB1,TGFB2:pTGFBR3:TGFBR2
Evidence (PubMed): 12958365
Next: step 6

Step 6. Endocytosis of TGFBR3:ARRB complex
Inputs: pTGFBR3-complex:ARRB [plasma membrane]
Outputs: pTGFBR3-complex:ARBB_endo [endocytic vesicle membrane]
The binding of beta-arrestin (ARRB2) to phosphorylated TGFBR3 targetsTGFBR3 for endocytosis (Chen et al.,2003)
Where:
  pTGFBR3-complex:ARBB_endo = complex of ARRB1, ARRB2, TGFB1,TGFB2:pTGFBR3:TGFBR2
Evidence (PubMed): 12958365

Step 7. TGFBR3 binding to GIPC1
Inputs: TGFB1,TGFB2:TGFBR3 [plasma membrane] + GIPC1 [cytoplasm]
Outputs: TGFB1,TGFB2:TGFBR3:GIPC1 [cytoplasmic side of plasma membrane]
Type III TGF β receptor (TGFBR3) binds to GIPC1 at a Class I PDZ binding motif in the cytoplasmic domain of TGFBR3 and prevent TGFBR3 degradation resulting in enhanced expression at plasma membrane (Blobe et al., 2001).
Where:
  TGFB1,TGFB2:TGFBR3:GIPC1 = complex of TGFB1,TGFB2:TGFBR3, GIPC1
Evidence (PubMed): 11546783

Step 8. TGFBR3 degradation (degradation)
Inputs: TGFBR3_mem
Location: plasma membrane
Negative regulators: TGFB1,TGFB2:TGFBR3:GIPC1 [cytoplasmic side of plasma membrane] (active unit: GIPC1)
Type III TGF β receptor (TGFBR3) binds to GIPC1 at a Class I PDZ binding motif in the cytoplasmic domain of the TGFBR3 and prevents its degradation thus stabilizing the receptor complex at plasma membrane (Blobe et al.,2001)
Evidence (PubMed): 11546783
Follows, from another pathway: TGFBR3 translocation to plasma membrane (in TGFBR3 PTM regulation)

Participating genes (8): ARRB1, ARRB2, GIPC1, TGFB1, TGFB2, TGFBR1, TGFBR2, TGFBR3